Regulon: RpoN regulon
Species: Geobacter sulfurreducens PCA
Database: CollecTF
Regulator gene: Q74BZ1

Targets (13):
- GSU0420: site TGGCATTTCGGTTGCA at NC_002939.5:451029-451044, DNA-array expression analysis, Primer Extension assay, PSSM site search, PMID 19624843
- GSU2751: site TGGTATCCCCCTTGCT at NC_002939.5:3027515-3027530, DNA-array expression analysis, Primer Extension assay, PSSM site search, PMID 19624843
- GSU1836: site AGGCAGACTATTTGCT at NC_002939.5:2002709-2002724, DNA-array expression analysis, Primer Extension assay, PSSM site search, PMID 19624843
Operon GSU0777 to GSU0781
  - GSU0777: site TGGCACAATGCTTGCC at NC_002939.5:834867-834882, DNA-array expression analysis, Primer Extension assay, PSSM site search, PMID 19624843
  - GSU0779
  - GSU0781
- GSU2806: site TGGCACGTGGGGTGCA at NC_002939.5:3087156-3087171, DNA-array expression analysis, Primer Extension assay, PSSM site search, PMID 19624843
Operon GSU3046 to GSU3041
  - GSU3046: site TGGCACATAACATGCT at NC_002939.5:3350120-3350135, DNA-array expression analysis, Primer Extension assay, PSSM site search, PMID 19624843
  - GSU3045
  - GSU3044
  - GSU3043
  - GSU3042
  - GSU3041
